Thiele2013 - Liver hepatocytes (BioModels MODEL1310110014)

Thiele2013 - Liver hepatocytes

The model of liver hepatocytes metabolism is derived from the community-driven global reconstruction of human metabolism (version 2.02, MODEL1109130000 ).

This model is described in the article:

Thiele I, et al .
Nature Biotechnology

Abstract:

Multiple models of human metabolism have been reconstructed, but each represents only a subset of our knowledge. Here we describe Recon 2, a community-driven, consensus 'metabolic reconstruction', which is the most comprehensive representation of human metabolism that is applicable to computational modeling. Compared with its predecessors, the reconstruction has improved topological and functional features, including ~2x more reactions and ~1.7x more unique metabolites. Using Recon 2 we predicted changes in metabolite biomarkers for 49 inborn errors of metabolism with 77% accuracy when compared to experimental data. Mapping metabolomic data and drug information onto Recon 2 demonstrates its potential for integrating and analyzing diverse data types. Using protein expression data, we automatically generated a compendium of 65 cell type-specific models, providing a basis for manual curation or investigation of cell-specific metabolic properties. Recon 2 will facilitate many future biomedical studies and is freely available at http://humanmetabolism.org/.

To the extent possible under law, all copyright and related or neighbouring rights to this encoded model have been dedicated to the public domain worldwide. Please refer to CC0 Public Domain Dedication for more information.
Publication: A community-driven global reconstruction of human metabolism. | Thiele I, Swainston N, Fleming RM, Hoppe A, Sahoo S, Aurich MK, Haraldsdottir H, Mo ML, Rolfsson O, Stobbe MD, Thorleifsson SG, Agren R, Bölling C, Bordel S, Chavali AK, Dobson P, Dunn WB, Endler L, Hala D, Hucka M, Hull D, Jameson D, Jamshidi N, Jonsson JJ, Juty N, Keating SM, Nookaew I, Le Novère N, Malys N, Mazein A, Papin JA, Price ND, Selkov E Sr, Sigurdsson MI, Simeonidis E, Sonnenschein N, Smallbone K, Sorokin A, van Beek JH, Weichart D, Goryanin I, Nielsen J, Westerhoff HV, Kell DB, Mendes P, Palsson BØ | Nature biotechnology , 5/ 2013 , Volume 31 , pages: 419-425 , PubMed ID: 23455439 | Center for Systems Biology, University of Iceland, Reykjavik, Iceland. [e-mail removed] | Multiple models of human metabolism have been reconstructed, but each represents only a subset of our knowledge. Here we describe Recon 2, a community-driven, consensus 'metabolic reconstruction', which is the most comprehensive representation of human metabolism that is applicable to computational modeling. Compared with its predecessors, the reconstruction has improved topological and functional features, including ∼2× more reactions and ∼1.7× more unique metabolites. Using Recon 2 we predicted changes in metabolite biomarkers for 49 inborn errors of metabolism with 77% accuracy when compared to experimental data. Mapping metabolomic data and drug information onto Recon 2 demonstrates its potential for integrating and analyzing diverse data types. Using protein expression data, we automatically generated a compendium of 65 cell type-specific models, providing a basis for manual curation or investigation of cell-specific metabolic properties. Recon 2 will facilitate many future biomedical studies and is freely available at http://humanmetabolism.org/.

Format: SBML (L2V4)

Annotations: isDerivedFrom; BioModels Database MODEL1109130000; is; BioModels Database MODEL1310110014; isDescribedBy; PubMed 23455439; isVersionOf; occursIn; Brenda Tissue Ontology liver; Taxonomy Homo sapiens